MNXR169170: acetyl-CoA:L-glutamate-5-semialdehyde N-acetyltransferase

Reaction: N-acetyl-L-glutamate 5-semialdehyde (MNXM1062) + H(+) (MNXM1) + CoA (MNXM727276) = L-glutamate 5-semialdehyde (MNXM1093051) + acetyl-CoA (MNXM1104266)
Mass and charge balanced.
Compounds:
- N-acetyl-L-glutamate 5-semialdehyde (MNXM1062; chebi:29123), C7H10NO4, charge -1, SMILES CC(=O)N[C@@H](CCC=O)C(=O)[O-]
- H(+) (MNXM1; mnx:PROTON), H, charge 1, SMILES [H+]
- CoA (MNXM727276; chebi:57287), C21H32N7O16P3S, charge -4, SMILES CC(C)(COP(=O)([O-])OP(=O)([O-])OC[C@H]1O[C@@H](N2C=NC3=C2N=CN=C3N)[C@H](O)[C@@H]1OP(=O)([O-])[O-])[C@@H](O)C(=O)NCCC(=O)NCCS
- L-glutamate 5-semialdehyde (MNXM1093051; chebi:58066), C5H9NO3, charge 0, SMILES [NH3+][C@@H](CCC=O)C(=O)[O-]
- acetyl-CoA (MNXM1104266; chebi:57288), C23H34N7O17P3S, charge -4, SMILES CC(=O)SCCNC(=O)CCNC(=O)[C@H](O)C(C)(C)COP(=O)([O-])OP(=O)([O-])OC[C@H]1O[C@@H](N2C=NC3=C2N=CN=C3N)[C@H](O)[C@@H]1OP(=O)([O-])[O-]
EC numbers: 2.3.1.271 (L-glutamate-5-semialdehyde N-acetyltransferase)

The same reaction in each source database:
- KEGG R12085 (acetyl-CoA:L-glutamate-5-semialdehyde N-acetyltransferase): Acetyl-CoA + L-Glutamate 5-semialdehyde <=> CoA + N-Acetyl-L-glutamate 5-semialdehyde
- MetaCyc RXN-19376: acetyl-CoA + L-glutamate 5-semialdehyde => N-acetyl-L-glutamate 5-semialdehyde + coenzyme A + H+
- Rhea 48232: L-glutamate 5-semialdehyde + acetyl-CoA = N-acetyl-L-glutamate 5-semialdehyde + CoA + H(+)
- ModelSEED rxn40715: Acetyl-CoA + L-Glutamate5-semialdehyde = CoA + H+ + 2-Acetamido-5-oxopentanoate
